Organism: Acinetobacter baylyi (strain ATCC 33305 / BD413 / ADP1)

Sub-pathway: UMP from uracil
Step 1 of 1: Uracil phosphoribosyltransferase, gene upp (ACIAD0744), UniProt Q6FE58, EC 2.4.2.9
  UMP + diphosphate = 5-phospho-alpha-D-ribose 1-diphosphate + uracil [RHEA:13017]
  Cofactors: Mg(2+)
  Regulation: Allosterically activated by GTP.
  Evidence for the pathway: by sequence model

Pathway: UMP biosynthesis via salvage pathway (pyrimidine metabolism) in Acinetobacter baylyi (strain ATCC 33305 / BD413 / ADP1).
